# DNMT3A-MYC-ZBTB17 complex

Organism: Homo sapiens
Source: CORUM
Cell line: HeLa nuclear extract, U2OS cells
Purification: coimmunoprecipitation; gst pull down
Reference: PMID 15616584

This complex is involved in a transcriptional silencing of p21Cip1 promoter. Myc represses transcription through recruitment of DNA methyltransferase corepressor (PMID: 15616584).

Subunits (3):
- DNMT3A (DNA methyltransferase 3 alpha): DNA (cytosine-5)-methyltransferase 3A
- MYC (MYC proto-oncogene, bHLH transcription factor): Myc proto-oncogene protein
- ZBTB17 (zinc finger and BTB domain containing 17): Zinc finger and BTB domain-containing protein 17

Functions: DNA binding; DNA (cytosine-5-)-methyltransferase activity; regulation of DNA-templated transcription; regulation of RNA biosynthetic process
Drugs: The two DNMT inhibitors azacitidine (5-Aza) and decitabine are hypomethylating agents (HMAs) currently approved for clinical use (PMID: 29301553). They are the most commonly used nucleoside agents in cancer. After cellular uptake, the first limiting step is the ATP-dependent phosphorylation of nucleosides to form monophosphorylated nucleotides. These monophosphorylated nucleotides are incorporated into DNA in the place of cytosine. Then, DNMTs recognize the azacytosine-guanine dinucleotide and catalyze the methylation reaction by forming a covalent bond with the cytosine ring. The covalent complex at C6 cannot be resolved through b-elimination, because of the presence of a nitrogen atom at position 5. Covalently trapped DNMTs are degraded, resulting in the depletion of cellular DNMTs (PMID: 34452630).
